nitric oxide biosynthesis (plants)

Organism: Arabidopsis thaliana
Source: AraCyc 15.0

Identifier: PWY-6845
Pathway class: Nitric Oxide Biosynthesis
Evidence: experimental
References: PMID 14526079, 16272429

Summary:
The discovery of nitric oxide (NO) as a crucial signal in plants has enhanced and redirected our understanding of many processes in plant physiology. There has been a surge in investigative studies to understand the biosynthesis of NO in both plants and animals. Plant NO biosynthesis appears to be more complex than animal NO synthesis, as it includes nitrite and L-arginine-dependent mechanisms. In animals, NO synthases are the main sources of nitric oxide, these complex enzymes oxidize L-arginine to nitric oxide and L-citrulline [PMID 16356941]. The putative plant NOS isolated from Arabidopsis thaliana has no sequence similarity with animal NOS, and, does not, in fact have nitric oxide synthase activity. Nevertheless, its role in NO production has been demonstrated. 

Evidence has accumulated that the NOS in plants are targeted to plastids and are required for ribosome functions, and also indicates it to be a GTPase [PMID 19168714]. In other studies, it was demonstrated that the disruption of NOS dependent NO synthesis is associated with salt tolerance in plants like Arabidopsis thaliana [PMID 17351048]. 

In Solanum lycopersicum, NOS generated NO acts downstream of auxin and is involved in regulating Fe-deficiency-induced responses as shown in this study [PMID 21511908]. However, the exact relationship between NO and IAA is not yet clear.

Reactions in order:
1. 2 L-arginine + 3 NADPH + H+ + 4 oxygen => 2 L-citrulline + 2 nitric oxide + 3 NADP+ + 4 H2O (EC 1.14.13.39; NITRIC-OXIDE-SYNTHASE-RXN)
   enzyme: nitric oxide synthase, encoded by AT3G47450.1; evidence: computational
   enzyme: nitric-oxide synthase, encoded by AT3G57180.1, AT4G10620.1; evidence: computational

Genes (3): NOA1, BPG2, AT4G10620
